alpha-D-ribofuranose 5-phosphate (Homo sapiens): relations recorded in Recon X
The pairs below are inferred automatically from reactions and complexes. Any citations are for those, not for the pair itself.

alpha-D-ribofuranose 5-phosphate is produced from 5-O-phosphonato-alpha-D-ribofuranosyl diphosphate(5-); 6-phosphonatooxy-D-gluconate [PMID 2156506, 4382012, 8978909, 13575411]; ADP-D-ribose(2-) [PMID 10567213, 10722730, 12427752, 12717453, 12948489, 15347676]; D-ribose; D-ribulose [PMID 15234337]; D-xylulose 5-phosphate(2-) [PMID 4382012, 13575411]; adenosine 5'-monophosphate; alpha-D-ribose 1-phosphate(2-); glyceraldehyde 3-phosphate(2-); sedoheptulose 7-phosphate(2-).
alpha-D-ribofuranose 5-phosphate is used to produce 5-O-phosphonato-alpha-D-ribofuranosyl diphosphate(5-); D-xylulose 5-phosphate(2-) [PMID 4382012, 13575411]; adenosine 5'-monophosphate; alpha-D-ribose 1-phosphate(2-); glyceraldehyde 3-phosphate(2-); sedoheptulose 7-phosphate(2-).
alpha-D-ribofuranose 5-phosphate reacts with D-xylulose 5-phosphate(2-).